Category: Cell adhesion
Organism: Homo sapiens
Source: UniProt keyword, keyword

Members (486):
1. ABL1, ABL2, ACKR3, ADA, ADAM12, ADAM15, ADAM2, ADAM22, ADAM23, ADGRE2, ADGRE5, ADGRG1, AFDN, AJAP1, AJUBA, ALCAM, AMIGO1, AMIGO2, AMIGO3, AMTN, ANGPTL3, ANOS1, AOC3, APLP1, APP, ARVCF, ASTN1, ATP1B1, ATP1B2, ATP4B, BCAM, BCAR1, BMP10, BMX, BOC, CADM1, CADM2, CADM3, CADM4, CASS4, CCN1, CCN2, CCN4, CCN5, CD164, CD177, CD2, CD209, CD22, CD226
2. CD300A, CD33, CD34, CD36, CD44, CD47, CD6, CD84, CD9, CD93, CD96, CD99, CD99L2, CDH1, CDH10, CDH11, CDH12, CDH13, CDH15, CDH16, CDH17, CDH18, CDH19, CDH2, CDH20, CDH22, CDH23, CDH24, CDH26, CDH3, CDH4, CDH5, CDH6, CDH7, CDH8, CDH9, CDHR1, CDHR2, CDHR3, CDHR4, CEACAM5, CEACAM6, CEACAM8, CERCAM, CGREF1, CHL1, CIB1, CLCA2, CLSTN1, CLSTN2
3. CLSTN3, CNTN1, CNTN2, CNTN3, CNTN4, CNTN5, CNTN6, CNTNAP1, CNTNAP2, CNTNAP3, CNTNAP3B, CNTNAP4, CNTNAP5, COL12A1, COL13A1, COL14A1, COL15A1, COL16A1, COL18A1, COL19A1, COL28A1, COL4A3, COL4A6, COL6A1, COL6A2, COL6A3, COL6A5, COL6A6, COL7A1, COL8A1, COL8A2, COMP, CRTAM, CSF3R, CSTA, CTNNA1, CTNNA2, CTNNA3, CTNNB1, CTNND1, CTNND2, CUZD1, CX3CL1, CXADR, CYFIP2, DCHS1, DCHS2, DGCR2, DPP4, DPT
4. DSC1, DSC2, DSC3, DSCAM, DSCAML1, DSG1, DSG2, DSG3, DSG4, DST, EDIL3, EFS, EGFL6, EGFL7, EMILIN1, EMILIN2, ENG, EPHA1, EPHA2, EPHA3, EPHA4, EPHA8, EPHB1, ESAM, FAP, FAT1, FAT2, FAT3, FAT4, FBLIM1, FBLN5, FBLN7, FERMT1, FERMT2, FERMT3, FLOT2, FLRT1, FLRT2, FLRT3, FN1, FREM1, FREM2, FREM3, GP1BA, GP1BB, GP5, GP9, HEPACAM, HPSE, IBSP
5. ICAM1, ICAM2, ICAM3, ICAM4, ICAM5, IGFALS, IGFBP7, IGSF11, IGSF9B, INPPL1, ITGA1, ITGA10, ITGA11, ITGA2, ITGA2B, ITGA3, ITGA4, ITGA5, ITGA6, ITGA7, ITGA8, ITGA9, ITGAD, ITGAE, ITGAL, ITGAM, ITGAV, ITGAX, ITGB1, ITGB1BP1, ITGB2, ITGB3, ITGB4, ITGB5, ITGB6, ITGB7, ITGB8, JAM3, JAML, JCAD, JUP, KITLG, KLC1, L1CAM, LAMA1, LAMA2, LAMA3, LAMA4, LAMA5, LAMB1
6. LAMB2, LAMB3, LAMB4, LAMC1, LAMC2, LAMC3, LGALS3BP, LPP, LPXN, LRFN3, LSAMP, LY6D, LY9, MADCAM1, MAG, MCAM, MEGF10, MFAP4, MFGE8, MMP24, MOG, MPZL2, MPZL3, MSLN, MSLNL, MUC4, MXRA8, MYBPC1, MYBPC2, MYBPC3, MYBPH, MYH10, MYH9, NCAM1, NCAM2, NCAN, NECTIN1, NECTIN2, NECTIN3, NECTIN4, NEDD9, NEGR1, NEO1, NFASC, NID1, NID2, NINJ1, NINJ2, NLGN1, NLGN2
7. NLGN3, NLGN4X, NLGN4Y, NPHS1, NPNT, NPTN, NRCAM, NRXN1, NRXN2, NRXN3, NTM, NUAK1, OLFM4, OLR1, OMD, OMG, OPCML, PARVA, PARVB, PARVG, PCDH1, PCDH10, PCDH11X, PCDH11Y, PCDH12, PCDH15, PCDH17, PCDH18, PCDH19, PCDH20, PCDH7, PCDH8, PCDH9, PCDHA1, PCDHA10, PCDHA11, PCDHA12, PCDHA13, PCDHA2, PCDHA3, PCDHA4, PCDHA5, PCDHA6, PCDHA7, PCDHA8, PCDHA9, PCDHAC1, PCDHAC2, PCDHB1, PCDHB10
8. PCDHB11, PCDHB12, PCDHB13, PCDHB14, PCDHB15, PCDHB16, PCDHB18P, PCDHB2, PCDHB3, PCDHB4, PCDHB5, PCDHB6, PCDHB7, PCDHB8, PCDHB9, PCDHGA1, PCDHGA10, PCDHGA11, PCDHGA12, PCDHGA2, PCDHGA3, PCDHGA4, PCDHGA5, PCDHGA6, PCDHGA7, PCDHGA8, PCDHGA9, PCDHGB1, PCDHGB2, PCDHGB3, PCDHGB4, PCDHGB5, PCDHGB6, PCDHGB7, PCDHGC3, PCDHGC4, PCDHGC5, PDZD2, PECAM1, PERP, PGM5, PIK3CB, PIP5K1C, PKN2, PKP1, PKP2, PKP3, PKP4, PODXL, PODXL2
9. POPDC1, POSTN, PRKCA, PRKCE, PRKD2, PRPH2, PSEN1, PSTPIP1, PTK7, PTPRF, PTPRM, PTPRS, PTPRU, PVR, PXN, RADIL, RELN, RET, RHOB, RIPOR2, RNASE10, ROM1, RS1, S100B, SCARF1, SCARF2, SCN1B, SDK1, SDK2, SELE, SELL, SELP, SELPLG, SIGLEC1, SIGLEC10, SIGLEC11, SIGLEC12, SIGLEC14, SIGLEC16, SIGLEC5, SIGLEC6, SIGLEC7, SIGLEC8, SIGLEC9, SIRPG, SLAMF1, SLC23A2, SORBS3, SPACA4, SPAM1
10. SPON1, SPON2, SPP1, SRC, SRPX, SRPX2, SSPOP, SSX2IP, SVEP1, SYMPK, TENM2, TENM3, TGFBI, THBS1, THBS2, THBS3, THBS4, TINAG, TMEM8B, TNC, TNFAIP6, TNFRSF12A, TNR, TNXB, TRIP6, TRO, TROAP, TTYH1, TYRO3, VCAM1, VCL, VMP1, VTN, VWF, ZAN, ZYX